Ortholog: diacylglycerol O-acyltransferase 3, plant
KEGG ortholog K22849
Symbol: DGAT3
EC: 2.3.1.20

## Reactions catalysed
  Triacylglycerol + CoA <=> 1,2-Diacyl-sn-glycerol + Acyl-CoA (R02251)

## Pathways
  Glycerolipid metabolism (map00561)
  Metabolic pathways (map01100)
  Biosynthesis of secondary metabolites (map01110)

## Modules
  Triacylglycerol biosynthesis (M00089)

## Functional classification
  Enzymes > 2. Transferases > 2.3  Acyltransferases > 2.3.1  Transferring groups other than aminoacyl groups > 2.3.1.20  diacylglycerol O-acyltransferase

## Genes in model organisms
  Arabidopsis thaliana (thale cress): DGAT3
  Oryza sativa japonica (Japanese rice): 4337743

## Cross-references
  GO: 0004144

## References
  Hernandez ML et al. A cytosolic acyltransferase contributes to triacylglycerol synthesis in sucrose-rescued Arabidopsis seed oil catabolism mutants. Plant Physiol 160:215-25 (2012) PMID:22760209
